# OPTN-TBK1 complex

Organism: Homo sapiens
Source: CORUM
Cell line: HEK293 cells
Purification: coimmunoprecipitation
Reference: PMID 18307994

Ubiquitination of OPTN is required for the robust phosphorylation and activation of the OPTN-TBK1 complex (PMID:28159912). TBK1-mediated phosphorylation of OPTN is a crucial event in the restriction of intracellular growth of L. monocytogenes (PMID:28872615).

Subunits (2):
- OPTN (optineurin): Optineurin
- TBK1 (TANK binding kinase 1): Serine/threonine-protein kinase TBK1

Functions: pattern recognition receptor signaling pathway; response to lipopolysaccharide; positive regulation of interferon-beta production; defense response to bacterium; response to dsRNA; innate immune response; defense response to virus
Disease: Loss-of-function mutations in optineurin (OPTN) are involved in the development of amyotrophic lateral sclerosis. Studies indicate that disruption of OPTN-TBK1 complex-mediated IFN-beta production leads to an immune failure which could predispose to neurodegeneration. (PMID:30017954). Mutations in the OPTN gene have been found to cause familial primary open angle glaucoma (POAG). The OPTN[E50K] mutant associated with POAG displayed strikingly enhanced binding to TBK1, suggesting that this interaction may contribute to familial POAG. (PMID:18307994)
